The Glucose PTS Inhibitor Dysgalacticin (Dysgalacticin) Family (TC 8.B.18)
============================================================

Transporter Classification Database family. Class 8: Accessory Factors Involved in Transport; subclass 8.B: Ribosomally synthesized protein/peptide toxins/agonists that target channels and carriers. 5 transport systems.

8.B.18.1.1  The 3 TMS bacteriocin, dysgalacticin, DysA2 or DysA
  Example: DysA2 of Streptococcus dysgalactiae (A9UL24) [Bacteria]
  Protein: A9UL24 - DysA2 - Streptococcus pyogenes - 3 TMS

8.B.18.1.2  Uncharacterized protein of 196 aas and 3 TMSs, one N-terminal and two C-terminal.
  Example: UP of Streptococcus equi
  Protein: WP_111677654.1 - hypothetical protein - Streptococcus equi - 3 TMS

8.B.18.1.3  Uncharacterized protein of 126 aas and 1 N-terminal TMS.
  Example: UP of Pseudoalteromonas sp.
  Protein: WP_105264920.1 - hypothetical protein - Pseudoalteromonas sp. T1lg76 - 1 TMS

8.B.18.1.4  Uncharacterized protein of 100 aas and 1 N-terminal TMS.
  Example: UP of Enterococcus durans
  Protein: WP_081134180.1 - hypothetical protein - Enterococcus durans

8.B.18.1.5  Uncharacterized protein of 196 aas and 1 or 2 TMSs, one N-terminal, and possibly one C-terminal.
  Example: UP of Dokdonia sp.
  Protein: WP_035336438.1 - hypothetical protein - Dokdonia sp. PRO95 - 1 TMS